Target: L-PGDS
Class: enzyme
Family: Prostaglandin synthases
Genes: human PTGDS; mouse Ptgds; rat Ptgds

Ligands:
1. AT-56 (inhibitor, inhibition, selective; pKi 4.1; human; PMID 19131342)